MetaCyc pathway: terminal olefins biosynthesis I

1 reaction in ModelSEED biochemistry, ordered through shared intermediates.

1. rxn23497 | RXN-13243.c | H2O2 + H+ + Long-Chain-Fatty-Acids <=> 2 H2O + CO2 + Terminal-Olefins

Classes: Alkene Biosynthesis; Olefin Biosynthesis; Carbohydrate Biosynthesis